Candidate Homo sapiens genes, from OCR of the figure and alias matching: MARK1, MAPK3, MFAP1, MAPK1

Caption: Shaded nodes indicate metabolites showing a human-specific concentration, with undashed lines connecting compounds involved in the same metabolic reaction. Orange lines are connecting human-specific metabolites. The interaction network was generated using the Ingenuity Pathway Analysis (IPA) tool.
Paper: Comparative metabolomics in primates reveals the effects of diet and gene regulatory variation on metabolic divergence. Ran Blekhman, et al. Sci Rep. 2014;4:5809. PMC4894427, F2
Pathway figure: Comparative metabolomics in primates reveals the effects of diet and gene regulatory variation on metabolic divergence
